EC 2.4.99.7: alpha-N-acetylneuraminyl-2,3-beta-galactosyl-1,3-N-acetylgalactosaminide 6-alpha-sialyltransferase (BRENDA)
Reaction: CMP-N-acetylneuraminate + N-acetyl-alpha-neuraminyl-(2->3)-beta-D-galactosyl-(1->3)-N-acetyl-D-galactosaminyl-R = CMP + N-acetyl-alpha-neuraminyl-(2->3)-beta-D-galactosyl-(1->3)-[N-acetyl-alpha-neuraminyl-(2->6)]-N-acetyl-D-galactosaminyl-R
Class: Transferases > Glycosyltransferases > Transferring other glycosyl groups
Synonyms: More, NeuAc-alpha-2,3-Gal-beta-1,3-GalNAc-alpha-2,6-sialyltransferase , sialyltransferase, sialyltransferase 3C , sialyltransferase 7D , sialyltransferase, cytidine monophosphoacetylneuraminate-(alpha-N-acetylneuraminyl-2,3-beta-galactosyl-1,3)-N-acetylgalactosaminide-alpha-2,6-sialyltransferase, ST6GalNAc III, ST6GalNAc IV, ST6GalNAc V, ST6GalNAc VI